A KEGG ortholog group

Functional classification
  KEGG Orthology (KO) > Brite Hierarchies > Protein families: genetic information processing > Spliceosome
  Spliceosome > Other splicing related proteins > Spliceosome associated proteins (SAPs) > Other SAPs

Name of this ortholog: ribonucleoprotein PTB-binding 1
KEGG ortholog K24999
Symbol: RAVER1

Genes in model organisms
  Homo sapiens (human): RAVER1
  Mus musculus (house mouse): Raver1
  Rattus norvegicus (rat): Raver1

References
  Huttelmaier S et al. Raver1, a dual compartment protein, is a ligand for PTB/hnRNPI and microfilament attachment proteins. J Cell Biol 155:775-86 (2001) PMID:11724819
